Organism: Homo sapiens

Regulation collected from pathway and interaction resources:
- TFAP2A (Transcription factor AP-2-alpha) induces transcription of [this gene product] [ExTRI, NTNU.Curated; PMID 21858141]
- TFAP2D (Transcription factor AP-2-delta) induces transcription of [this gene product] [Pavlidis2021; PMID 21858141]

Intercellular roles and location: intracellular

Target: BHLHE23
Identifier: Q8NDY6
Protein name: Class E basic helix-loop-helix protein 23